Possible Homo sapiens genes, matched automatically to the figure's text: SUFU, KIF7, SMO, GLA

Caption: Schematic of Hh signal transduction in Drosophila and vertebrates. a and b In Drosophila, without Hh ligand, the phosphorylated transcription factor Ci undergoes proteolytic cleavage to produce a truncated form as a repressor for target gene transcription (a). With Hh, the pathway activator Smo is relieved from receptor Ptc inhibition to get phosphorylation and plasma membrane accumulation, which triggers a series of phosphorylation events on Cos2 and Fu. Eventually, full-length Ci is stabilized to enter nucleus activating target gene expression (b). c and d In vertebrates, the principal rule of Hh signal transduction is conserved. However, several differences are indeed existing: signaling activation takes place at the primary cilia instead of plasma membrane, Sufu plays a more critical role to transduce signal rather than Fu, and Cos2 homolog Kif7 obtains phosphorylation at basal condition but not during Hh signal activation
Paper: The emerging roles of phosphatases in Hedgehog pathway. Long Zhao, et al. Cell Commun Signal. 2017;15:35. PMC5607574, Fig. 1
Pathway figure: Schematic of Hh signal transduction in Drosophila and vertebrates
